A compound

[Properties]
- Formula: C22H26O6
- Exact mass: 386.1729
- Mol weight: 386.44

[Classification]
- Phytochemical compounds > Phenylpropanoids > Lignans > Lignans

Name of this compound: (+)-Eudesmin
KEGG compound C10561
Also called: Pinoresinol dimethyl ether

[Cross-references]
- CAS: 29106-36-3
- PubChem: 12744
- KNApSAcK: C00000640
- NIKKAJI: J14.839C
